Pathway figure: Mechanism of SCFAs madiate a decrease in cholesterol levels
Paper: Short-chain fatty acids in nonalcoholic fatty liver disease: New prospects for short-chain fatty acids as therapeutic targets. Xinyu Li, et al. Heliyon. 2024 Mar 15;10(5). PMC10937592, F3
Possible Homo sapiens genes, matched automatically to the figure's text: ABCG5, NPC1L1, CYP7A1, BAS, ABCA1

Caption: The mechanism of SCFAs madiate a decrease in cholesterol levels. (a) SCFAs down-regulate gene expression in the cholesterol synthesis pathway through SREBP-1. (b) SCFAs promote the conversion of cholesterol into BAs by upregulating the expression of CYP7A1, thereby reducing cholesterol levels. (c) SCFAs accelerate cholesterol export and transport cholesterol out of the Kupffer cell in the NAFLD by regulating ApoA-I to affect ABCA1. (d) NPC1L1 abundantly expresses in the duodenum and mediates cholesterol absorption, while ABCG5/8 forms heterodimers, leading to cholesterol efflux. SCFAs downregulate NPC1L1 expression and upregulate ABCG5/8 expression, thereby reducing cholesterol levels. (e) SCFAs act on GPR43 to stimulate leptin production and inhibit SREBP-1 expression, thereby down-regulating cholesterol levels. SCFAs, short-chain fatty acids; SREBP-1, sterol regulatory element binding protein-1; Bas, bile acids; CYP7A1, cholesterol 7α-hydroxylase; NAFLD, Nonalcoholic fatty liver disease; ABCA1, ATP-binding cassette transporter protein A1; NPC1L1, Niemann-Pick C1-like 1; ABCG5/8, ATP-binding cassette transport proteins G5 and G8; GPR43; G protein-coupled receptor 43
